NKAIN3 (Homo sapiens): relations recorded in HumanCyc
Pathway Commons derived these pairs by rule from the database's reactions. Any PMIDs belong to those reactions, and may not test the pair.

NKAIN3 catalyses a step that follows the step catalysed by HCN1; HCN2; HCN3; HCN4; KCNA7; KCNAB2; KCND1; KCNH2; KCNH4; KCNK10; KCNK16; KCNK2; KCNK6; KCNN2; KCNN4; KCNQ1; KCNQ2; MFSD4B; NALCN; SCLT1; SCN10A; SCN11A; SCN1A; SCN1B; SCN2A.
NKAIN3 catalyses a step that follows the step catalysed by SCN2B; SCN3A; SCN3B; SCN4A; SCN4B; SCN5A; SCN7A; SCN9A; SCNN1A; SCNN1B; SCNN1D; SCNN1G; SLC10A1; SLC17A1; SLC17A2; SLC17A3; SLC1A1 [PMID 7914198]; SLC1A2 [PMID 7521911]; SLC1A3; SLC1A4 [PMID 11824937]; SLC1A5 [PMID 8702519]; SLC1A6; SLC20A1 [PMID 8041748, 29216956]; SLC20A2 [PMID 12205090, 29216956]; SLC23A1.
NKAIN3 catalyses a step that follows the step catalysed by SLC23A2; SLC24A1; SLC28A2 [PMID 9435697]; SLC34A1; SLC34A2 [PMID 10610722, 12893629, 20510259]; SLC34A3; SLC38A1 [PMID 10891391]; SLC38A2 [PMID 10930503]; SLC38A5; SLC44A1; SLC4A10; SLC4A11; SLC4A5 [PMID 11788353]; SLC4A8 [PMID 11133997]; SLC5A1; SLC5A10; SLC5A11; SLC5A2; SLC5A3; SLC5A4; SLC5A5; SLC5A7; SLC5A9; SLC6A1; SLC6A11.
NKAIN3 catalyses a step that follows the step catalysed by SLC6A12; SLC6A13; SLC6A18 [PMID 19478081]; SLC6A2; SLC6A3; SLC6A4; SLC6A5; SLC6A6; SLC6A7; SLC6A8 [PMID 7953292]; SLC6A9; SLC8A3; SLC9A1; SLC9A2; SLC9A3; SLC9A4; SLC9A5; SLC9A6; SLC9A7; SLC9A8; SLC9A9; SLC9C1; SLC9C2.
NKAIN3 catalyses a step that precedes the step catalysed by HCN1; HCN2; HCN3; HCN4; KCNA7; KCNAB2; KCND1; KCNH2; KCNH4; KCNK10; KCNK16; KCNK2; KCNK6; KCNN2; KCNN4; KCNQ1; KCNQ2; MFSD4B; NALCN; SCLT1; SCN10A; SCN11A; SCN1A; SCN1B; SCN2A.
NKAIN3 catalyses a step that precedes the step catalysed by SCN2B; SCN3A; SCN3B; SCN4A; SCN4B; SCN5A; SCN7A; SCN9A; SCNN1A; SCNN1B; SCNN1D; SCNN1G; SLC10A1; SLC17A1; SLC17A2; SLC17A3; SLC1A1 [PMID 7914198]; SLC1A2 [PMID 7521911]; SLC1A3; SLC1A4 [PMID 11824937]; SLC1A5 [PMID 8702519]; SLC1A6; SLC20A1 [PMID 8041748, 29216956]; SLC20A2 [PMID 12205090, 29216956]; SLC23A1.
NKAIN3 catalyses a step that precedes the step catalysed by SLC23A2; SLC24A1; SLC28A2 [PMID 9435697]; SLC34A1; SLC34A2 [PMID 10610722, 12893629, 20510259]; SLC34A3; SLC38A1 [PMID 10891391]; SLC38A2 [PMID 10930503]; SLC38A5; SLC44A1; SLC4A10; SLC4A11; SLC4A5 [PMID 11788353]; SLC4A8 [PMID 11133997]; SLC5A1; SLC5A10; SLC5A11; SLC5A2; SLC5A3; SLC5A4; SLC5A5; SLC5A7; SLC5A9; SLC6A1; SLC6A11.
NKAIN3 catalyses a step that precedes the step catalysed by SLC6A12; SLC6A13; SLC6A18 [PMID 19478081]; SLC6A2; SLC6A3; SLC6A4; SLC6A5; SLC6A6; SLC6A7; SLC6A8 [PMID 7953292]; SLC6A9; SLC8A3; SLC9A1; SLC9A2; SLC9A3; SLC9A4; SLC9A5; SLC9A6; SLC9A7; SLC9A8; SLC9A9; SLC9C1; SLC9C2.
NKAIN3 controls transport of the chemical potassium(1+); sodium(1+).